Reaction: Glutathione-methylglyoxal hemithioacetal <-> (R)-S-Lactoylglutathione (SABIO-RK)

Aves: lactoylglutathione lyase (EC 4.4.1.5). Source: Diffusion-dependent kinetic properties of glyoxalase I and estimates of the steady-state concentrations of glyoxalase-pathway intermediates in glycolyzing erythrocytes (PMID 9108256).
  Glutathione-methylglyoxal hemithioacetal => (R)-S-Lactoylglutathione; tissue erythrocyte; recombinant; concentration(Glutathione-methylglyoxal hemithioacetal) 2e-05 to 0.0004 M, Km(Glutathione-methylglyoxal hemithioacetal) 0.00011 ± 2e-05 M
Escherichia coli: lactoylglutathione lyase (EC 4.4.1.5), gloA (P0AC81). Source: Characterization of glyoxalase I (E. coli)-inhibitor interactions by electrospray time-of-flight mass spectrometry and enzyme kinetic analysis (PMID 11212839).
  Glutathione-methylglyoxal hemithioacetal => (R)-S-Lactoylglutathione; inhibited by S-Methyl GSH; concentration(Glutathione-methylglyoxal hemithioacetal) 4e-05 M, IC50(S-Methylglutathione) 0.00297 ± 0.00045 M
  Glutathione-methylglyoxal hemithioacetal => (R)-S-Lactoylglutathione; inhibited by S-Propylglutathione; concentration(Glutathione-methylglyoxal hemithioacetal) 4e-05 M, IC50(S-Propylglutathione) 0.001 ± 8e-05 M
  Glutathione-methylglyoxal hemithioacetal => (R)-S-Lactoylglutathione; inhibited by S-Hexylglutathione; IC50(S-Hexylglutathione) 0.00118 ± 0.00014 M, concentration(Glutathione-methylglyoxal hemithioacetal) 4e-05 M
  Glutathione-methylglyoxal hemithioacetal => (R)-S-Lactoylglutathione; inhibited by S-Octyl GSH; IC50(S-Octyl glutathione) 0.00052 ± 1e-05 M, concentration(Glutathione-methylglyoxal hemithioacetal) 4e-05 M
  Glutathione-methylglyoxal hemithioacetal => (R)-S-Lactoylglutathione; inhibited by S-(2-[3-(Hexyloxy)benzoyl]vinyl) glutathione; IC50(S-(2-[3-(Hexyloxy)benzoyl]vinyl) glutathione) 5.725e-05 ± 2.47e-06 M, concentration(Glutathione-methylglyoxal hemithioacetal) 4e-05 M
  Glutathione-methylglyoxal hemithioacetal => (R)-S-Lactoylglutathione; inhibited by S-(4-Azidophenacyl)glutathione; concentration(Glutathione-methylglyoxal hemithioacetal) 4e-05 M, IC50(S-(p-Azidophenacyl)glutathione) 0.00118 ± 0.0001 M
  Glutathione-methylglyoxal hemithioacetal => (R)-S-Lactoylglutathione; concentration(Glutathione-methylglyoxal hemithioacetal) 4e-05 M, IC50((R)-S-Lactoylglutathione) 0.00205 ± 0.00016 M
  Glutathione-methylglyoxal hemithioacetal => (R)-S-Lactoylglutathione; inhibited by S-(p-Nitrobenzyl)-glutathione; IC50(S-(p-Nitrobenzyl)-glutathione) 0.00088 ± 4e-05 M, concentration(Glutathione-methylglyoxal hemithioacetal) 4e-05 M
  Glutathione-methylglyoxal hemithioacetal => (R)-S-Lactoylglutathione; inhibited by Transition-state analogue; concentration(Glutathione-methylglyoxal hemithioacetal) 4e-05 M, IC50(Transition-state analogue) 1.8e-06 ± 1.2e-07 M
Escherichia coli: lactoylglutathione lyase (EC 4.4.1.5), gloA (P0AC81). Source: Investigation of metal binding and activation of Escherichia coli glyoxalase I: kinetic, thermodynamic and mutagenesis studies (PMID 14556652).
  Glutathione-methylglyoxal hemithioacetal => (R)-S-Lactoylglutathione; activated by Co2+; recombinant; pH 6.6; kcat 106 s^-1, kcat/Km(Glutathione-methylglyoxal hemithioacetal) 8.8e+06 M^-1 s^-1, concentration(Glutathione-methylglyoxal hemithioacetal) 5e-06 to 0.002 M, Km(Glutathione-methylglyoxal hemithioacetal) 1.2e-05 ± 2e-06 M, Vmax 0.00355 ± 0.00055 mol s^-1 g^-1, concentration(unknown compound) 0.5 to 1 mg/ml
  Glutathione-methylglyoxal hemithioacetal => (R)-S-Lactoylglutathione; activated by Fe2+; recombinant; pH 6.6; kcat 55.7 s^-1, concentration(Glutathione-methylglyoxal hemithioacetal) 5e-06 to 0.002 M, Vmax 0.001867 ± 0.0003333 mol s^-1 g^-1, concentration(unknown compound) 0.5 to 1 mg/ml, Km(Glutathione-methylglyoxal hemithioacetal) 1e-05 ± 3e-06 M, kcat/Km(Glutathione-methylglyoxal hemithioacetal) 5.6e+06 M^-1 s^-1
  Glutathione-methylglyoxal hemithioacetal => (R)-S-Lactoylglutathione; activated by Cd2+; recombinant; pH 6.6; concentration(unknown compound) 0.5 to 1 mg/ml, kcat/Km(Glutathione-methylglyoxal hemithioacetal) 2.4e+06 M^-1 s^-1, Km(Glutathione-methylglyoxal hemithioacetal) 8.9e-06 ± 4e-07 M, Vmax 0.0007167 ± 8.333e-05 mol s^-1 g^-1, kcat 21.4 s^-1, concentration(Glutathione-methylglyoxal hemithioacetal) 5e-06 to 0.002 M
  Glutathione-methylglyoxal hemithioacetal => (R)-S-Lactoylglutathione; activated by Mn2+; recombinant; pH 6.6; Km(Glutathione-methylglyoxal hemithioacetal) 1e-05 ± 2e-06 M, concentration(Glutathione-methylglyoxal hemithioacetal) 5e-06 to 0.002 M, kcat/Km(Glutathione-methylglyoxal hemithioacetal) 6e+06 M^-1 s^-1, Vmax 0.002017 ± 0.0001667 mol s^-1 g^-1, concentration(unknown compound) 0.5 to 1 mg/ml, kcat 60.2 s^-1
  Glutathione-methylglyoxal hemithioacetal => (R)-S-Lactoylglutathione; activated by Ni2+
Escherichia coli: lactoylglutathione lyase (EC 4.4.1.5), gloA (P0AC81). Source: Overproduction and characterization of a dimeric non-zinc glyoxalase I from Escherichia coli: evidence for optimal activation by nickel ions (PMID 9628737).
  Glutathione-methylglyoxal hemithioacetal => (R)-S-Lactoylglutathione; recombinant; pH 7; kcat 338 s^-1, concentration(Glutathione-methylglyoxal hemithioacetal) 2.5e-05 to 0.001 M, kcat/Km(Glutathione-methylglyoxal hemithioacetal) 1.24e+07 M^-1 s^-1, Km(Glutathione-methylglyoxal hemithioacetal) 2.72e-05 ± 4e-07 M, Vmax 0.01127 ± 0.0002833 mol s^-1 g^-1
Glycine max: lactoylglutathione lyase (EC 4.4.1.5).
  Glutathione-methylglyoxal hemithioacetal => (R)-S-Lactoylglutathione; recombinant; pH 7.5, 30 °C; concentration(Glutathione-methylglyoxal hemithioacetal) 7.8e-05 to 0.000903 M, concentration(unknown compound) 0.0005625 mg/ml, Vmax 3.002e-09 ± 2.41e-10 katal, Km(Glutathione-methylglyoxal hemithioacetal) 2.483e-05 ± 9.37e-06 M
Homo sapiens: lactoylglutathione lyase (EC 4.4.1.5).
  Glutathione-methylglyoxal hemithioacetal => (R)-S-Lactoylglutathione; rate law Competitive inhibition; recombinant; pH 7, 27 °C; Km(Glutathione-methylglyoxal hemithioacetal) 4.9e-05 ± 3e-06 M, kcat 1360 ± 40 s^-1, concentration(S-4-Bromobenzylglutathione) 0 to 0.0005 M, concentration(unknown compound) 0 to 2e-07 M, Ki(S-4-Bromobenzylglutathione) 1.28e-07 ± 1e-08 M, concentration(Glutathione-methylglyoxal hemithioacetal) 2.45e-05 to 0.0001225 M
  Glutathione-methylglyoxal hemithioacetal => (R)-S-Lactoylglutathione; rate law Competitive inhibition; recombinant; pH 7, 27 °C; Km(Glutathione-methylglyoxal hemithioacetal) 4.9e-05 ± 3e-06 M, concentration(Glutathione-methylglyoxal hemithioacetal) 2.45e-05 to 0.0001225 M, concentration(unknown compound) 0 to 2e-07 M, Ki(S-(2,4-Dinitrophenyl)glutathione) 0.000645 ± 5.9e-05 M, kcat 1360 ± 40 s^-1, concentration(S-(2,4-Dinitrophenyl)glutathione) 0 to 0.0005 M
  Glutathione-methylglyoxal hemithioacetal => (R)-S-Lactoylglutathione; rate law Michaelis-Menten; recombinant; pH 7, 30 °C; kcat 1500 ± 30 s^-1, kcat/Km(Glutathione-methylglyoxal hemithioacetal) 2.3e+07 M^-1 s^-1, Km(Glutathione-methylglyoxal hemithioacetal) 6.6e-05 ± 5e-06 M
  Glutathione-methylglyoxal hemithioacetal => (R)-S-Lactoylglutathione; rate law Competitive inhibition; recombinant; pH 7, 30 °C; concentration(Glutathione-methylglyoxal hemithioacetal) 2e-05 to 0.0002 M, Ki(S-Hexyl-glutathione) 3.7e-07 ± 4e-08 M
  Glutathione-methylglyoxal hemithioacetal => (R)-S-Lactoylglutathione; rate law Competitive inhibition; recombinant; pH 7, 30 °C; Ki(S-Benzylglutathione) 2.8e-07 ± 3e-08 M, concentration(Glutathione-methylglyoxal hemithioacetal) 2e-05 to 0.0002 M
  Glutathione-methylglyoxal hemithioacetal => (R)-S-Lactoylglutathione; rate law Michaelis-Menten; recombinant; pH 7, 30 °C; Km(Glutathione-methylglyoxal hemithioacetal) 9e-05 ± 1e-05 M, kcat 39.58 s^-1, specific enz. activity 0.001833 katal g^-1, kcat/Km(Glutathione-methylglyoxal hemithioacetal) 4.4e+05 M^-1 s^-1, concentration(Glutathione-methylglyoxal hemithioacetal) 1e-05 to 0.0005 M
  Glutathione-methylglyoxal hemithioacetal => (R)-S-Lactoylglutathione; rate law Inhibition; recombinant; pH 7, 30 °C; Ki(S-(N-hydroxy-N-chlorophenylcarbamoyl)glutathione) 5e-08 M, concentration(Glutathione-methylglyoxal hemithioacetal) 1e-05 to 0.0005 M, IC50(S-(N-hydroxy-N-chlorophenylcarbamoyl)glutathione) 9e-08 M
  Glutathione-methylglyoxal hemithioacetal => (R)-S-Lactoylglutathione; rate law Inhibition; recombinant; pH 7, 30 °C; IC50(S-(N-hydroxy-N-bromophenylcarbamoyl)glutathione) 6e-08 M, Ki(S-(N-hydroxy-N-bromophenylcarbamoyl)glutathione) 3e-08 M, concentration(Glutathione-methylglyoxal hemithioacetal) 1e-05 to 0.0005 M
  Glutathione-methylglyoxal hemithioacetal => (R)-S-Lactoylglutathione; rate law Competitive inhibition; recombinant; pH 7, 30 °C; concentration(Glutathione-methylglyoxal hemithioacetal) 1e-05 to 0.0005 M, concentration(S-p-Bromobenzylglutathione) 0 to 0.0001 M, Ki(S-p-Bromobenzylglutathione) 1.7e-07 M
Homo sapiens: lactoylglutathione lyase (EC 4.4.1.5), GLO1 (Q04760). Source: Specificity of the trypanothione-dependent Leishmania major glyoxalase I: structure and biochemical comparison with the human enzyme (PMID 16430697).
  Glutathione-methylglyoxal hemithioacetal => (R)-S-Lactoylglutathione; tissue liver; rate law Michaelis-Menten; recombinant; pH 7, 27 °C; kcat 1360 ± 40 s^-1, Km(Glutathione-methylglyoxal hemithioacetal) 4.9e-05 ± 3e-06 M, concentration(unknown compound) 0 to 2e-07 M, kcat/Km(Glutathione-methylglyoxal hemithioacetal) 2.8e+07 M^-1 s^-1
Leishmania infantum: lactoylglutathione lyase (EC 4.4.1.5).
  Glutathione-methylglyoxal hemithioacetal => (R)-S-Lactoylglutathione; rate law Michaelis-Menten; pH 6.8, 30 °C; concentration(unknown compound) 0.0075 mg/ml, Vmax 3.167e-06 ± 3.333e-07 mol s^-1 g^-1, Km(Glutathione-methylglyoxal hemithioacetal) 0.00185 ± 0.00035 M, concentration(Glutathione-methylglyoxal hemithioacetal) 0.00016 to 0.0038 M
Mammalia: lactoylglutathione lyase (EC 4.4.1.5). Source: Diffusion-dependent kinetic properties of glyoxalase I and estimates of the steady-state concentrations of glyoxalase-pathway intermediates in glycolyzing erythrocytes (PMID 9108256).
  Glutathione-methylglyoxal hemithioacetal => (R)-S-Lactoylglutathione; tissue erythrocyte; recombinant; pH 7, 25 °C; concentration(Glutathione-methylglyoxal hemithioacetal) 2e-05 to 0.0004 M, Km(Glutathione-methylglyoxal hemithioacetal) 0.00013 ± 7e-05 M
Neisseria meningitidis: lactoylglutathione lyase (EC 4.4.1.5).
  Glutathione-methylglyoxal hemithioacetal => (R)-S-Lactoylglutathione; recombinant; pH 7; Vmax 0.0065 ± 8.333e-05 mol s^-1 g^-1, kcat 204 s^-1, Km(Glutathione-methylglyoxal hemithioacetal) 4.5e-05 ± 5e-06 M, concentration(Ni2+) 0.0005 M, kcat/Km(Glutathione-methylglyoxal hemithioacetal) 4.5e+06 M^-1 s^-1, concentration(Glutathione-methylglyoxal hemithioacetal) 2.5e-05 to 0.001 M
  Glutathione-methylglyoxal hemithioacetal => (R)-S-Lactoylglutathione; recombinant; pH 7; kcat/Km(Glutathione-methylglyoxal hemithioacetal) 5.2e+06 M^-1 s^-1, kcat 146 s^-1, concentration(Glutathione-methylglyoxal hemithioacetal) 2.5e-05 to 0.001 M, concentration(Co2+) 0.0005 M, Vmax 0.00465 ± 0.0004 mol s^-1 g^-1, Km(Glutathione-methylglyoxal hemithioacetal) 2.8e-05 ± 5e-07 M
Pituophis catenifer: lactoylglutathione lyase (EC 4.4.1.5). Source: Diffusion-dependent kinetic properties of glyoxalase I and estimates of the steady-state concentrations of glyoxalase-pathway intermediates in glycolyzing erythrocytes (PMID 9108256).
  Glutathione-methylglyoxal hemithioacetal => (R)-S-Lactoylglutathione; tissue erythrocyte; recombinant; Km(Glutathione-methylglyoxal hemithioacetal) 0.00017 M, concentration(Glutathione-methylglyoxal hemithioacetal) 2e-05 to 0.0004 M
Plasmodium falciparum: lactoylglutathione lyase (EC 4.4.1.5).
  Glutathione-methylglyoxal hemithioacetal => (R)-S-Lactoylglutathione; rate law Michaelis-Menten; recombinant; pH 7, 30 °C; concentration(Glutathione-methylglyoxal hemithioacetal) 1e-05 to 0.0005 M, specific enz. activity 0.0025 katal g^-1, kcat/Km(Glutathione-methylglyoxal hemithioacetal) 4e+06 M^-1 s^-1, kcat 110.6 s^-1, Km(Glutathione-methylglyoxal hemithioacetal) 2.8e-05 ± 3e-06 M
  Glutathione-methylglyoxal hemithioacetal => (R)-S-Lactoylglutathione; rate law Inhibition; recombinant; pH 7, 30 °C; concentration(Glutathione-methylglyoxal hemithioacetal) 1e-05 to 0.0005 M, IC50(S-(N-hydroxy-N-chlorophenylcarbamoyl)glutathione) 1.1e-07 M, Ki(S-(N-hydroxy-N-chlorophenylcarbamoyl)glutathione) 8e-08 M
  Glutathione-methylglyoxal hemithioacetal => (R)-S-Lactoylglutathione; rate law Competitive inhibition; recombinant; pH 7, 30 °C; Ki(S-p-Bromobenzylglutathione) 2e-05 M, concentration(S-p-Bromobenzylglutathione) 0 to 0.0001 M, concentration(Glutathione-methylglyoxal hemithioacetal) 1e-05 to 0.0005 M
Plasmodium falciparum: lactoylglutathione lyase (EC 4.4.1.5), glxI (Q71KM3). Source: Characterization of the glyoxalases of the malarial parasite Plasmodium falciparum and comparison with their human counterparts (PMID 15843146).
  Glutathione-methylglyoxal hemithioacetal => (R)-S-Lactoylglutathione; inhibited by S-(N-hydroxy-N-bromophenylcarbamoyl)glutathione; rate law Inhibition; recombinant; pH 7, 30 °C; Ki(S-(N-hydroxy-N-bromophenylcarbamoyl)glutathione) 6e-08 M, concentration(Glutathione-methylglyoxal hemithioacetal) 1e-05 to 0.0005 M, IC50(S-(N-hydroxy-N-bromophenylcarbamoyl)glutathione) 6e-08 M
Pseudomonas aeruginosa: lactoylglutathione lyase (EC 4.4.1.5).
  Glutathione-methylglyoxal hemithioacetal => (R)-S-Lactoylglutathione; recombinant; pH 7; Km(Glutathione-methylglyoxal hemithioacetal) 1.6e-05 ± 3e-06 M, concentration(Glutathione-methylglyoxal hemithioacetal) 2.5e-05 to 0.001 M, concentration(Co2+) 0.0005 M, kcat 86 s^-1, kcat/Km(Glutathione-methylglyoxal hemithioacetal) 5.4e+06 M^-1 s^-1, Vmax 0.003 ± 0.0001167 mol s^-1 g^-1
  Glutathione-methylglyoxal hemithioacetal => (R)-S-Lactoylglutathione; recombinant; pH 7; kcat/Km(Glutathione-methylglyoxal hemithioacetal) 8.5e+06 M^-1 s^-1, Vmax 0.009517 ± 0.0004667 mol s^-1 g^-1, Km(Glutathione-methylglyoxal hemithioacetal) 3.2e-05 ± 2e-06 M, concentration(Glutathione-methylglyoxal hemithioacetal) 2.5e-05 to 0.001 M, concentration(Ni2+) 0.0005 M, kcat 271 s^-1
Rana catesbeiana: lactoylglutathione lyase (EC 4.4.1.5). Source: Diffusion-dependent kinetic properties of glyoxalase I and estimates of the steady-state concentrations of glyoxalase-pathway intermediates in glycolyzing erythrocytes (PMID 9108256).
  Glutathione-methylglyoxal hemithioacetal => (R)-S-Lactoylglutathione; tissue erythrocyte; recombinant; concentration(Glutathione-methylglyoxal hemithioacetal) 2e-05 to 0.0004 M, Km(Glutathione-methylglyoxal hemithioacetal) 0.00059 M
Saccharomyces cerevisiae: lactoylglutathione lyase (EC 4.4.1.5).
  Glutathione-methylglyoxal hemithioacetal => (R)-S-Lactoylglutathione; rate law Michaelis-Menten; recombinant; pH 6.5, 30 °C; Km(Glutathione-methylglyoxal hemithioacetal) 0.00053 ± 7e-05 M, concentration(Glutathione-methylglyoxal hemithioacetal) 5e-05 to 0.0025 M, Vmax 5.3e-07 ± 2.667e-08 M s^-1
  Glutathione-methylglyoxal hemithioacetal => (R)-S-Lactoylglutathione; rate law Michaelis-Menten; recombinant; pH 6.5, 30 °C; concentration(Glutathione-methylglyoxal hemithioacetal) 0.00025 M, Km(Glutathione-methylglyoxal hemithioacetal) 0.00062 ± 0.00018 M, Vmax 4.767e-07 ± 1.667e-09 M s^-1
  Glutathione-methylglyoxal hemithioacetal => (R)-S-Lactoylglutathione; rate law Uni-Uni Reversible using Haldane relationship; recombinant; pH 6.5, 30 °C; Vmax 1.353e-06 ± 3.317e-07 M s^-1, concentration(Glutathione-methylglyoxal hemithioacetal) 5e-05 to 0.0025 M, Km(Glutathione-methylglyoxal hemithioacetal) 0.00061 ± 0.00037 M
  Glutathione-methylglyoxal hemithioacetal => (R)-S-Lactoylglutathione; rate law Michaelis-Menten; recombinant; pH 7, 30 °C; Km(Glutathione-methylglyoxal hemithioacetal) 0.00041 ± 4e-05 M, kcat 1700 ± 100 s^-1, concentration(unknown compound) 1e-10 to 5e-10 M, kcat/Km(Glutathione-methylglyoxal hemithioacetal) 4.2e+06 ± 2e+05 M^-1 s^-1, concentration(Glutathione-methylglyoxal hemithioacetal) 2e-05 to 0.0026 M
  Glutathione-methylglyoxal hemithioacetal => (R)-S-Lactoylglutathione; rate law Michaelis-Menten; recombinant; pH 7, 30 °C; kcat/Km(Glutathione-methylglyoxal hemithioacetal) 2.9e+06 ± 2e+05 M^-1 s^-1, kcat 1100 ± 100 s^-1, Km(Glutathione-methylglyoxal hemithioacetal) 0.00037 ± 5e-05 M, concentration(unknown compound) 1e-10 to 5e-10 M, concentration(Glutathione-methylglyoxal hemithioacetal) 2e-05 to 0.0026 M
  Glutathione-methylglyoxal hemithioacetal => (R)-S-Lactoylglutathione; rate law Michaelis-Menten; recombinant; pH 7, 30 °C; kcat 1600 ± 50 s^-1, Km(Glutathione-methylglyoxal hemithioacetal) 0.00045 ± 5e-05 M, concentration(unknown compound) 1e-10 to 5e-10 M, concentration(Glutathione-methylglyoxal hemithioacetal) 2e-05 to 0.0026 M, kcat/Km(Glutathione-methylglyoxal hemithioacetal) 3.5e+06 ± 3e+05 M^-1 s^-1
  Glutathione-methylglyoxal hemithioacetal => (R)-S-Lactoylglutathione; rate law Michaelis-Menten; recombinant; pH 7, 30 °C; kcat/Km(Glutathione-methylglyoxal hemithioacetal) 1.1e+07 ± 1e+06 M^-1 s^-1, concentration(Glutathione-methylglyoxal hemithioacetal) 2e-05 to 0.0026 M, Km(Glutathione-methylglyoxal hemithioacetal) 0.00024 ± 3e-05 M, kcat 2700 ± 100 s^-1, concentration(unknown compound) 1e-10 to 5e-10 M
  Glutathione-methylglyoxal hemithioacetal => (R)-S-Lactoylglutathione; rate law Inhibition; recombinant; pH 7, 30 °C; concentration(unknown compound) 1e-10 to 5e-10 M, concentration(Glutathione-methylglyoxal hemithioacetal) 2e-05 to 0.0026 M, Ki(S-Hexyl-glutathione) 1.5e-05 ± 4e-06 M
Squalus acanthias: lactoylglutathione lyase (EC 4.4.1.5). Source: Diffusion-dependent kinetic properties of glyoxalase I and estimates of the steady-state concentrations of glyoxalase-pathway intermediates in glycolyzing erythrocytes (PMID 9108256).
  Glutathione-methylglyoxal hemithioacetal => (R)-S-Lactoylglutathione; tissue erythrocyte; recombinant; Km(Glutathione-methylglyoxal hemithioacetal) 0.00016 M, concentration(Glutathione-methylglyoxal hemithioacetal) 2e-05 to 0.0004 M
Trypanosoma cruzi: lactoylglutathione lyase (EC 4.4.1.5). Source: Trypanothione-dependent glyoxalase I in Trypanosoma cruzi (PMID 16958620).
  Glutathione-methylglyoxal hemithioacetal => (R)-S-Lactoylglutathione
  values for wildtype, pH 7.0, 27.0 °C: kcat/Km(Glutathione-methylglyoxal hemithioacetal) 1400 M^-1 s^-1
Yersinia pestis: lactoylglutathione lyase (EC 4.4.1.5).
  Glutathione-methylglyoxal hemithioacetal => (R)-S-Lactoylglutathione; recombinant; pH 7; kcat 306 s^-1, Vmax 0.0103 ± 0.0008 mol s^-1 g^-1, kcat/Km(Glutathione-methylglyoxal hemithioacetal) 5.5e+06 M^-1 s^-1, Km(Glutathione-methylglyoxal hemithioacetal) 5.6e-05 ± 6e-07 M, concentration(Ni2+) 0.0005 M, concentration(Glutathione-methylglyoxal hemithioacetal) 2.5e-05 to 0.001 M
Yersinia pestis: lactoylglutathione lyase (EC 4.4.1.5). Source: Distinct classes of glyoxalase I: metal specificity of the Yersinia pestis, Pseudomonas aeruginosa and Neisseria meningitidis enzymes (PMID 15270717).
  Glutathione-methylglyoxal hemithioacetal => (R)-S-Lactoylglutathione; activated by Co2+; recombinant; pH 7; kcat/Km(Glutathione-methylglyoxal hemithioacetal) 2.4e+06 M^-1 s^-1, Vmax 0.002333 ± 0.0001 mol s^-1 g^-1, Km(Glutathione-methylglyoxal hemithioacetal) 2.9e-05 ± 5e-06 M, concentration(Glutathione-methylglyoxal hemithioacetal) 2.5e-05 to 0.001 M, concentration(Co2+) 0.0005 M, kcat 69 s^-1